Relations of Homo sapiens IL17D in Comparative Toxicogenomics Database, through Pathway Commons
Gene-to-gene relations here were derived automatically, often by joining two papers through a shared chemical. They need not mean that one gene acts on the other.

IL17D is affected by 17beta-estradiol [PMID 31614463]; 2-tert-butylhydroquinone [PMID 34023435]; CGP 52608 [PMID 28238834]; aflatoxin B1 [PMID 21641981]; all-trans-retinoic acid [PMID 23724009, 33167477]; belinostat [PMID 27188386]; benzo[a]pyrene [PMID 27901495, 30157460]; benzo[a]pyrene diol epoxide I [PMID 20382639]; bisphenol A [PMID 31601247]; butanal [PMID 26079696]; cyclosporin A [PMID 25562108]; dioxygen [PMID 34023435]; leflunomide [PMID 28988120]; paracetamol [PMID 22230336]; temozolomide [PMID 31758290]; triclosan [PMID 30510588]; tunicamycin [PMID 29453283]; valproic acid [PMID 23179753, 25979313, 27188386, 28001369, 29154799]; vorinostat [PMID 27188386].
IL17D is in a complex with RORA.